Pdilt (MGI:MGI:1919080)
GO-CAM causal activity model. Organism: Mus musculus.

Annotated activities:
- Pdilt acts causally upstream of or within spermatid development [PMID 22357757]
- Pdilt acts causally upstream of or within cell migration (occurs in oviduct; results in movement of sperm) [PMID 22357757]
- Pdilt has protein binding; input Calr3; occurs in testis [PMID 22357757]
- Pdilt has protein binding; input Adam3; occurs in testis [PMID 22357757]
- Pdilt has protein binding; input Clgn; occurs in testis [PMID 22357757]
- Pdilt has protein disulfide isomerase activity; input Adam3; occurs in sperm [PMID 22357757]